MNXR192831: reaction in the MetaNetX namespace

Reaction: (9Z)-hexadecenoate (MNXM1107900) + H(+) (MNXM1) = palmitelaidic acid (MNXM1107901)
Mass and charge balanced.
Compounds:
- (9Z)-hexadecenoate (MNXM1107900; chebi:32372), C16H29O2, charge -1, SMILES CCCCCC/C=C\CCCCCCCC(=O)[O-]
- H(+) (MNXM1; mnx:PROTON), H, charge 1, SMILES [H+]
- palmitelaidic acid (MNXM1107901; chebi:59265), C16H30O2, charge 0, SMILES CCCCCC/C=C/CCCCCCCC(=O)O
EC numbers: 5.2.1.M1

The same reaction in each source database:
- MetaCyc RXN-21045: palmitoleate => palmitelaidate
